SynGO synapse annotation of Numb
Organism: Rattus norvegicus
Type: Gene Ontology causal activity model
Rationale: Fig.2: "Suppression of Numb affects spine development" - "Quantitative analysis showed that the suppression of Numb and Numb-like resulted in a decrease in the number of dendritic protrusions (p < 0.005, siScramble 4.25±0.24 per 10 μm of dendrites [mean ± SEM], n = 35, siNumb and siNumb-like 3.13 ± 0.19, n = 29) and in a decrease in the length of remaining protrusions (p < 0.005, siScramble 1.74 ± 0.02 μm, n = 860; siNumb and siNumb-like 1.53 ± 0.02 μm, n = 871; Figure 2, E and F). " Fig.7: "Suppression of Numb impairs ephrin-B1-induced spine development and maturation" - "Treatment with clustered ephrin-B activates Cdc42 and thereby results in an increase in the number and size of dendritic protrusions (Irie and Yamaguchi, 2002 blue right-pointing triangle; Henkemeyer et al., 2003 blue right-pointing triangle; Penzes et al., 2003 blue right-pointing triangle). Some were long and thin protrusions, resembling filopodia, some were short and wide protrusions, and others had necks and mushroom-shaped heads, resembling mature spines (Figure 7C). Quantitative analysis indicated that ephrin-B1 increased the number of dendritic protrusions and PSD95-containing spines with mushroom-shaped heads (Figure 7, D and E). Suppression of Numb proteins by siRNAs partially impaired the ephrin-B1-induced protrusion formation. Suppression of Numb reduced the percentage of the protrusions with mushroom-shaped head (siScramble, 67 ± 3.5%; siNumb and siNumb-like, 57 ± 4.1%, p < 0.05) and also reduced the percentage of PSD95-positive spines per total spines (Figure 7E). Taken together, these results suggest that Numb controls synaptic development and maturation both upstream and downstream of ephrin-B1, presumably with intersectin and Cdc42." 17/3/2018 Pim - Note: in Fig.5 the authors show that Numb regulates the GEF activity of CDC42. The effects of Numb on spine morphology are presumably (in part) via actin remodelling. However, since not show in situ, I have not annotated to this more specific term.. Experimental description: - "Immunohistochemistry: Anesthetized adult rats were perfused i..." - "the culture of hippocampal neurons prepared from E18 rat embryos ..." - "The cDNA encoding human Numb was obtained as described previously"

Annotated activities:
1. activity of Numb [PMID 16394100]
   part of: regulation of postsynapse assembly (occurs in glutamatergic synapse (part of hippocampal formation)) [PMID 16394100]

Gene products: Numb